RCAN3 (Homo sapiens): relations recorded in Comparative Toxicogenomics Database
Gene-to-gene relations here were derived automatically, often by joining two papers through a shared chemical. They need not mean that one gene acts on the other.

RCAN3 is affected by (-)-epigallocatechin 3-gallate [PMID 22079256]; 2,2',4,4'-Tetrabromodiphenyl ether [PMID 19095052]; CGP 52608 [PMID 28238834]; Lactic Acid [PMID 30851411]; N(alpha)-methyl-L-tryptophan [PMID 31054353]; S-(1,2-dichlorovinyl)-L-cysteine [PMID 35811015]; acrylamide [PMID 28959563, 32763439]; all-trans-retinoic acid [PMID 20530235, 33167477]; aristolochic acid A [PMID 33212167]; atrazine [PMID 22378314]; benzo[a]pyrene [PMID 27901495]; bis(2-ethylhexyl) phthalate [PMID 31163220]; bortezomib [PMID 20977926]; copper(II) sulfate [PMID 19549813]; cyclosporin A [PMID 25562108]; entinostat [PMID 27188386]; lipopolysaccharide [PMID 35811015]; methylmercury chloride [PMID 23179753, 27188386, 28001369]; paracetamol [PMID 26690555, 33387578]; potassium chromate [PMID 22079256]; sunitinib [PMID 31533062]; temozolomide [PMID 31758290]; thimerosal [PMID 27188386]; triclosan [PMID 30510588]; urethane [PMID 28818685].
RCAN3 is affected by valproic acid [PMID 19101580, 23179753, 27188386, 29154799].
RCAN3 is in a complex with RORA.